Curated chemical-gene interactions, Comparative Toxicogenomics Database (part 1 of 2)
Organism: Rattus norvegicus

The compound results in decreased expression of mRNA:
- Cdkn2a, Cdkn2d, Chuk, Col1a1, Crebbp, Dlk1, Egfr, Fos, Hras, Hspb1, Map2k1, Map2k2, Map2k3, Map2k4, Map3k1, Map3k3, Map4k1, Mapk12, Mapk8, Mapk8ip1, Pak1, Sfn, Smad4 (PMID 28954212)
- Camlg, Cyp3a9, Fat3, Grin2d, Hao2, Ireb2, Kcnn2, Kras, Mcfd2, Prl7d1, Riox2, RT1-Db1, Syngap1, Zfp423 (PMID 20928830)
- Cpt1a, Mlxipl, Mttp, Srebf1 (PMID 26092479)
- Ca2, Slc4a1, Slc4a4 (PMID 31569818)
- Mir142, Mir223, Socs2 (PMID 25697375)
- Agrp, Npy (PMID 19151514)
- Gad1, Slc6a1 (PMID 19733649)
- Gh1, Igf1 (PMID 10718930)
- Bcl2 (PMID 26900785)
- Crh (PMID 8071649)
- Cyp2c11 (PMID 8496838)
- Ghrh (PMID 2004597)
- Lipe (PMID 11319642)
- Ppara (PMID 21999347)
- Th (PMID 1980722)

The compound results in increased expression of mRNA:
- Ache, Acr, Acsbg1, Acvr2b, Adcy5, Apbb1, Arhgef1, Atp2b3, Camk2a, Cpz, Dctn1, Dlx5, Ecel1, Gfap, Gmeb2, Gpc2, Il2, Neu3, Opn1mw, Ptms, Rgs3, Rps29, Slc8a3, Smim3, Sp1, Tspan1 (PMID 20928830)
- Apoe, Cyp46a1, Nr1h3 (PMID 31981724)
- Cdkn2b, Hspa5, Rb1 (PMID 28954212)
- Bax, Cat (PMID 26900785)
- Fasn, Pklr (PMID 26092479)
- Ghrhr, Ghsr (PMID 10718930)
- Grin2c, Grin2d (PMID 11872244)
- Cyp2c11 (PMID 7965769)
- Cyp2c12 (PMID 8010984)
- Epo (PMID 30837834)
- Gad2 (PMID 19733649)
- Ghr (PMID 25697375)
- Igf1r (PMID 7711889)
- Pomc (PMID 9662721)
- Vegfa (PMID 28755050)

The compound results in increased expression of protein:
- Akt1, Nos2, Pik3ca (PMID 36732937)
- Cyp2c11, Ghr (PMID 25697375)
- Il10, Il1b (PMID 38084638)
- Il6, Tnf (PMID 34560825)
- Kdr, Vegfa (PMID 28755050)
- Cyp2c12 (PMID 8010984)
- Epor (PMID 30837834)
- Gad1 (PMID 19733649)
- Ins1 (PMID 21999347)
- Lep (PMID 14657608)
- Pomc (PMID 9662721)
- Ppargc1a (PMID 25211138)
- Slc8a3 (PMID 20928830)

The compound results in decreased expression of protein:
- Flt1, Vegfb (PMID 28755050)
- Ins1, Slc2a4 (PMID 11319642)
- Cdkn2a (PMID 28954212)
- Gad2 (PMID 19733649)
- Gh1 (PMID 7476908)
- Igf1 (PMID 7533119)
- Socs2 (PMID 25697375)
- Ube2i (PMID 31077719)

The compound affects the expression of mRNA:
- Ccnd2, Creb1, Mapk13 (PMID 28954212)
- Slc2a4, Srebf1 (PMID 31077719)

The compound results in increased activity of protein:
- Bche, Cat, Ckb (PMID 26900785)
- Gpt (PMID 34560825)

The compound results in decreased activity of protein:
- Cat (PMID 34560825)
- Cyp2c11 (PMID 7476908)
- Lipe (PMID 11319642)
- Th (PMID 1980722)

The compound affects the expression of protein:
- Epo (PMID 30837834)
- Gad2 (PMID 19733649)
- Gh1 (PMID 25697375)
- Slc2a4 (PMID 31077719)

The compound results in decreased secretion of protein:
- Gh1, Igf1 (PMID 10718930)
- Pomc (PMID 8071649)

The compound affects the methylation of gene:
- Fan1, Fbxo15 (PMID 29381301)

The compound results in decreased phosphorylation of protein:
- Creb1 (PMID 28954212)

The compound results in increased expression of mRNA alternative form:
- Cyp2c11 (PMID 11089541)

The compound affects the expression of:
- Gria2 (PMID 15139026)

The compound results in increased expression of:
- Grin1 (PMID 15139026)

The compound results in increased susceptibility to protein:
- Il1b (PMID 12077204)

The compound results in increased secretion of protein:
- Ins1 (PMID 31077719)

The compound results in increased phosphorylation of protein:
- Rb1 (PMID 28954212)

Interactions in context:
- Lycopene inhibits the reaction [the compound results in increased activity of ACHE protein] (PMID 26900785)
- [Taurine co-treated with the compound] results in increased expression of ACOX1 mRNA (PMID 26092479)
- Lycopene inhibits the reaction [the compound results in increased expression of BAX mRNA] (PMID 26900785)
- Lycopene inhibits the reaction [the compound results in increased activity of BCHE protein] (PMID 26900785)
- Folic Acid affects the reaction [[Homocysteine co-treated with the compound] affects the expression of BCL2 mRNA] (PMID 22169520)
- Folic Acid affects the reaction [[Homocysteine co-treated with the compound] affects the expression of BCL2 protein] (PMID 22169520)
- [Homocysteine co-treated with the compound] affects the expression of BCL2 mRNA (PMID 22169520)
- [Homocysteine co-treated with the compound] affects the expression of BCL2 protein (PMID 22169520)
- Lycopene inhibits the reaction [the compound results in decreased expression of BCL2 mRNA] (PMID 26900785)
- Lycopene inhibits the reaction [the compound results in increased activity of CAT protein] (PMID 26900785)
- Lycopene inhibits the reaction [the compound results in increased expression of CAT mRNA] (PMID 26900785)
- the compound inhibits the reaction [CGA protein results in increased secretion of 7-hydroxyprogesterone] (PMID 14657608)
- the compound inhibits the reaction [CGA protein results in increased secretion of Androstenedione] (PMID 14657608)
- Lycopene inhibits the reaction [the compound results in increased activity of CKB protein] (PMID 26900785)
- Taurine inhibits the reaction [the compound results in decreased expression of CPT1A mRNA] (PMID 26092479)
- the compound results in increased expression of and results in increased activity of CYP2A1 protein (PMID 7476908)
- the compound results in decreased expression of and results in decreased activity of CYP2A2 protein (PMID 7476908)
- GH1 protein affects the reaction [the compound results in decreased activity of CYP2C11 protein] (PMID 8496838)
- GH1 protein affects the reaction [the compound results in decreased expression of CYP2C11 mRNA] (PMID 8496838)
- GH1 protein inhibits the reaction [the compound results in decreased activity of CYP2C11 protein] (PMID 7476908)
- [the compound co-treated with GH1 protein] results in decreased splicing of CYP2C11 mRNA (PMID 25697375)
- [the compound co-treated with GH1 protein] results in increased splicing of CYP2C11 mRNA (PMID 25697375)
- [the compound co-treated with GH1 protein] results in increased ubiquitination of CYP2C11 protein (PMID 25697375)
- the compound inhibits the reaction [GH1 protein results in increased expression of CYP2C11 protein] (PMID 25697375)
- the compound results in increased expression of and affects the splicing of CYP2C11 mRNA alternative form (PMID 11089541)
- the compound results in increased expression of and results in decreased splicing of CYP2C11 mRNA (PMID 25697375)
- the compound results in increased expression of and results in increased activity of CYP2C11 protein (PMID 7965769)
- GH1 protein inhibits the reaction [the compound results in decreased expression of and results in decreased activity of CYP3A2 protein] (PMID 7476908)
- the compound results in decreased expression of and results in decreased activity of CYP3A2 protein (PMID 7476908)
- GH1 protein inhibits the reaction [the compound results in decreased expression of IGF1 mRNA] (PMID 7711889)
- GH1 protein inhibits the reaction [the compound results in increased expression of IGF1R mRNA] (PMID 7711889)
- GHRH protein affects the reaction [the compound results in decreased expression of GH1 mRNA] (PMID 8368293)
- JI-38 inhibits the reaction [the compound results in decreased secretion of GH1 protein] (PMID 10718930)
- [Octreotide co-treated with the compound] results in decreased expression of and results in decreased secretion of GH1 protein (PMID 9053782)
- the compound inhibits the reaction [GH1 protein results in decreased expression of SOCS2 mRNA] (PMID 25697375)
- the compound inhibits the reaction [GH1 protein results in increased expression of GHR mRNA] (PMID 25697375)
- the compound inhibits the reaction [GH1 protein results in increased expression of GHR protein] (PMID 25697375)
- the compound inhibits the reaction [GH1 protein results in increased expression of SOCS2 mRNA] (PMID 25697375)
- the compound inhibits the reaction [GH1 protein results in increased expression of SOCS2 protein] (PMID 25697375)
- the compound inhibits the reaction [GHRL protein results in increased secretion of GH1 protein] (PMID 12193538)
- the compound results in decreased expression of and results in decreased secretion of GH1 protein (PMID 9053782)
- [the compound co-treated with Octreotide] results in decreased expression of GHRH mRNA (PMID 9053782)
- the compound results in decreased expression of and results in decreased activity of GLUD1 protein (PMID 11807584)
- SB 203580 affects the reaction [the compound affects the expression of GRIA2] (PMID 15139026)
- JI-38 inhibits the reaction [the compound results in decreased secretion of IGF1 protein] (PMID 10718930)
- [Streptozocin co-treated with the compound] results in increased expression of IL10 protein (PMID 38084638)
- [Streptozocin co-treated with the compound] results in increased expression of IL1B protein (PMID 38084638)
- [Streptozocin co-treated with the compound] results in increased expression of IL6 protein (PMID 38084638)
- Carbenoxolone inhibits the reaction [the compound results in increased secretion of INS1 protein] (PMID 31077719)
- [Streptozocin co-treated with the compound] results in decreased expression of INS1 protein (PMID 38084638)
- [Semaxinib co-treated with the compound] results in increased expression of KDR protein (PMID 36732937)
- Taurine inhibits the reaction [the compound results in decreased expression of MLXIPL mRNA] (PMID 26092479)
- Taurine inhibits the reaction [the compound results in decreased expression of MTTP mRNA] (PMID 26092479)
- [Fenofibrate co-treated with the compound] results in increased expression of NFKBIB mRNA (PMID 21999347)
- [Fenofibrate co-treated with the compound] results in increased expression of NOS2 mRNA (PMID 21999347)
- [Fenofibrate co-treated with the compound] results in increased expression of NOS2 protein (PMID 21999347)
- Semaxinib inhibits the reaction [the compound results in increased expression of PIK3CA protein] (PMID 36732937)
- [Taurine co-treated with the compound] results in increased expression of PPARGC1A mRNA (PMID 25211138)
- [Taurine co-treated with the compound] results in increased expression of PPARGC1A protein (PMID 25211138)
- Taurine promotes the reaction [the compound results in increased expression of PPARGC1A protein] (PMID 25211138)
- [Fenofibrate co-treated with the compound] results in increased expression of RELA protein (PMID 21999347)
- Carbenoxolone affects the reaction [the compound affects the expression of SLC2A4 mRNA] (PMID 31077719)
- Carbenoxolone affects the reaction [the compound affects the expression of SLC2A4 protein] (PMID 31077719)
- Carbenoxolone affects the reaction [the compound affects the expression of SREBF1 mRNA] (PMID 31077719)
- [Fenofibrate co-treated with the compound] results in increased expression of TNF protein (PMID 21999347)
- [Streptozocin co-treated with the compound] results in increased expression of TNF protein (PMID 38084638)
- Carbenoxolone inhibits the reaction [the compound results in decreased expression of UBE2I protein] (PMID 31077719)
- [Fenofibrate co-treated with the compound] results in increased expression of UCP2 mRNA (PMID 21999347)
- [Semaxinib co-treated with the compound] results in increased expression of VEGFA protein (PMID 36732937)

Effects on cell and tissue processes:
- Metformin inhibits the reaction [the compound results in increased adipose tissue development], in Intra-Abdominal Fat (PMID 25497710)
- Metformin inhibits the reaction [the compound results in increased adipose tissue development], in Adipose Tissue, Epididymis (PMID 25497710)
- the compound results in increased adipose tissue development, in Intra-Abdominal Fat (PMID 25497710)
- the compound results in increased adipose tissue development, in Adipose Tissue, Epididymis (PMID 25497710)
- the compound results in increased alkaline phosphatase activity, in Serum (PMID 34560825)
- the compound results in decreased androstenedione secretion, in Leydig Cells (PMID 14657608)
- [the compound results in decreased androstenedione secretion] which results in decreased abundance of Androstenedione, in Leydig Cells (PMID 14657608)
- the compound results in decreased apoptotic chromosome condensation, in CA1 Region, Hippocampal, Pyramidal Cells (PMID 28954212)
- the compound results in increased apoptotic chromosome condensation, in Pancreas, Islets of Langerhans (PMID 38084638)
- Folic Acid inhibits the reaction [[Homocysteine co-treated with the compound] results in increased apoptotic process] (PMID 22169520)
- [Homocysteine co-treated with the compound] results in increased apoptotic process (PMID 22169520)
- [Semaxinib co-treated with the compound] results in increased apoptotic process, in Hippocampus (PMID 36732937)
- Semaxinib promotes the reaction [the compound results in increased apoptotic process], in Cerebral Cortex (PMID 36732937)
- the compound results in increased apoptotic process, in Cerebral Cortex (PMID 36732937)
- the compound results in increased apoptotic process, in Hippocampus (PMID 36732937)
- the compound results in increased astrocyte activation, in Hippocampus, Astrocytes (PMID 20928830)
- [Fenofibrate co-treated with the compound] results in decreased ATP hydrolysis activity, in Pancreas, Mitochondria (PMID 21999347)
- the compound results in increased axonogenesis, in CA1 Region, Hippocampal, Astrocytes (PMID 30837834)
- the compound results in decreased brown fat cell proliferation, in Adipose Tissue, Brown (PMID 25211138)
- Taurine inhibits the reaction [the compound results in decreased brown fat cell proliferation], in Adipose Tissue, Brown (PMID 25211138)
- the compound results in decreased cell death, in Cerebral Cortex, GABAergic Neurons (PMID 19733649)
- the compound results in decreased cell death, in Hippocampus, GABAergic Neurons (PMID 19733649)
- the compound results in increased cell death, in CA1 Region, Hippocampal, Neurons (PMID 30837834)
- the compound results in increased cell death, in Arcuate Nucleus of Hypothalamus, Neurons (PMID 19151514)
- the compound results in increased cell death, in Arcuate Nucleus of Hypothalamus, Cells (PMID 12077204)
- the compound results in increased cell death, in Hypothalamus, Neurons (PMID 2004597)
- Metformin inhibits the reaction [the compound results in increased cell population proliferation], in Breast, Cell Line, Tumor (PMID 25497710)
- [Metformin inhibits the reaction [the compound results in increased cell population proliferation]] which results in decreased expression of BCL2 protein, in Breast, Cell Line, Tumor (PMID 25497710)
- [Metformin inhibits the reaction [the compound results in increased cell population proliferation]] which results in decreased phosphorylation of FOXO3 protein, in Breast, Cell Line, Tumor (PMID 25497710)
- [Metformin inhibits the reaction [the compound results in increased cell population proliferation]] which results in decreased phosphorylation of INSR protein, in Breast, Cell Line, Tumor (PMID 25497710)
- [Metformin inhibits the reaction [the compound results in increased cell population proliferation]] which results in decreased phosphorylation of MAPK1 protein, in Breast, Cell Line, Tumor (PMID 25497710)
- [Metformin inhibits the reaction [the compound results in increased cell population proliferation]] which results in decreased phosphorylation of MAPK3 protein, in Breast, Cell Line, Tumor (PMID 25497710)
- [Metformin inhibits the reaction [the compound results in increased cell population proliferation]] which results in decreased phosphorylation of RPS6KB1 protein, in Breast, Cell Line, Tumor (PMID 25497710)
- [Metformin inhibits the reaction [the compound results in increased cell population proliferation]] which results in increased expression of BAX protein, in Breast, Cell Line, Tumor (PMID 25497710)
- Metformin inhibits the reaction [[the compound results in increased cell population proliferation] which results in increased expression of BCL2 protein], in Breast, Cell Line, Tumor (PMID 25497710)
- [Metformin inhibits the reaction [the compound results in increased cell population proliferation]] which results in increased expression of CDKN1B mRNA, in Breast, Cell Line, Tumor (PMID 25497710)
- [Metformin inhibits the reaction [the compound results in increased cell population proliferation]] which results in increased expression of RB1 mRNA, in Breast, Cell Line, Tumor (PMID 25497710)
- the compound results in increased cell population proliferation, in Breast, Cell Line, Tumor (PMID 25497710)
- [the compound results in increased cell population proliferation] which results in increased expression of BCL2 protein, in Breast, Cell Line, Tumor (PMID 25497710)
- [the compound results in increased cell population proliferation] which results in increased phosphorylation of INSR protein, in Breast, Cell Line, Tumor (PMID 25497710)
- [Semaxinib co-treated with the compound] results in decreased cellular metabolic process, in Cerebral Cortex (PMID 36732937)
- [Semaxinib co-treated with the compound] results in decreased cellular metabolic process, in CA1 Region, Hippocampal (PMID 36732937)

Compound: Sodium Glutamate (MeSH D012970)
